Type: peptide

Targets:
VPAC1 receptor [VIPR1] (agonist; pIC50 6.0; human; PMID 9928018)
VPAC1 receptor [Vipr1] (agonist; pIC50 8.1; rat; PMID 9928018)
VPAC1 receptor [VIPR1] (agonist; pKi 7.3; human; PMID 8791009)
VPAC2 receptor [Vipr2] (agonist; pIC50 8.5; rat; PMID 9928018)
VPAC2 receptor [VIPR2] (agonist; pIC50 8.5; human; PMID 9928018)

Ligand: helodermin